Enzyme: PKA
Species: Caenorhabditis elegans
Database: iPTMnet
Note: the organism is that of the substrates

Substrates (phosphorylation sites) (1):
- cat-2 (Biopterin-dependent aromatic amino acid hydroxylase family profile domain-containing protein;Tyrosine 3-monooxygenase): S35 (UniProt); PMID 21087208
